foxi2 (ZFIN:ZDB-GENE-031126-2)
GO-CAM causal activity model. Organism: Danio rerio.

Annotated activities:
- foxi2 acts causally upstream of or within camera-type eye development [PMID 23737474]